Reaction: arsenite(3-) (MNXM1092581) + H(+) (MNXM1) + Glutaredoxin (oxidized) (MNXM729075) + H2O (WATER) = arsenate (MNXM1137656) + Glutaredoxin (reduced) (MNXM741333)
Mass and charge balanced.
Compounds:
- arsenite(3-) (MNXM1092581; chebi:29866), AsO3, charge -3, SMILES [O-][As]([O-])[O-]
- H(+) (MNXM1; mnx:PROTON), H, charge 1, SMILES [H+]
- Glutaredoxin (oxidized) (MNXM729075; biggM:grxox), C6H7NO2S2*2, charge 0, SMILES [*]C(=O)C1CSSCC([*])C(=O)N1
- H2O (WATER; mnx:WATER), H2O, charge 0, SMILES [H]O[H]
- arsenate (MNXM1137656; chebi:48597), HAsO4, charge -2, SMILES [H]O[As](=O)([O-])[O-]
- Glutaredoxin (reduced) (MNXM741333; biggM:grxrd), C6H9NO2S2*2, charge 0, SMILES [*]C(=O)C(CS)NC(=O)C([*])CS

The same reaction in each source database:
- SABIO-RK: Reduced thioredoxin + Arsenate = H2O + Oxidized thioredoxin + Arsenite

Names: arsenate reductase (glutathione/glutaredoxin)
EC numbers: 1.20.4; 1.20.4.1 (arsenate reductase (glutathione/glutaredoxin))
Source identifiers: SABIO-RK 13362
MetaNetX MNXR153053
